GUCA2A: pathway-derived functional interactions
Reactome functional interaction network. Organism: Homo sapiens.

- GUCA2A is acted on by [expression control] SP1, TFAP2A.
- GUCA2A is functionally linked, without direction, to [same complex, shared input] GUCY2C.